Enzyme: lysine 2-monooxygenase
EC 1.13.12.2
Class: Oxidoreductases > Acting on single donors with incorporation of molecular oxygen (oxygenases) > With incorporation of one atom of oxygen (internal monooxygenases or internal mixed-function oxidases)
Systematic name: L-lysine:oxygen 2-oxidoreductase (decarboxylating)
Also called: lysine oxygenase; lysine monooxygenase; L-lysine-2-monooxygenase

[Reaction]
* L-lysine + O2 = 5-aminopentanamide + CO2 + H2O

[Reactions in KEGG]
* L-Lysine + Oxygen <=> 5-Aminopentanamide + CO2 + H2O (R00449)

[Substrates]
* L-lysine; O2

[Products]
* 5-aminopentanamide; CO2; H2O

[Pathways]
* Lysine degradation (map00310)
* Metabolic pathways (map01100)
* Microbial metabolism in diverse environments (map01120)

[Comment]
* A flavoprotein (FAD). Also acts on other diamino acids.

[Orthologs]
* lysine 2-monooxygenase (davB, K00468)

[History]
* EC 1.13.12.2 created 1972

[References]
* Nakazawa T et al. Studies on monooxygenases. V. Manifestation of amino acid oxidase activity by L-lysine monooxygenase. J Biol Chem 247:3439-44 (1972) PMID:4624115
* Takeda H and Hayaishi O. Crystalline L-lysine oxygenase. J Biol Chem 241:2733-6 (1966) PMID:5911646
* Takeda H et al. Studies on monooxygenases. I. General properties of crystalline L-lysine monooxygenase. J Biol Chem 244:2935-41 (1969) PMID:5772467
